Reaction: glutathione disulfide (MNXM1371191) + Bovine serum albumin (MNXM741632) = Glutathionylated bovine serum albumin (MNXM167836) + glutathione (MNXM490899)
Not balanced or not checked.
Compounds:
- glutathione disulfide (MNXM1371191; chebi:58297), C20H30N6O12S2, charge -2, SMILES [NH3+][C@@H](CCC(=O)N[C@@H](CSSC[C@H](NC(=O)CC[C@H]([NH3+])C(=O)[O-])C(=O)NCC(=O)[O-])C(=O)NCC(=O)[O-])C(=O)[O-]
- Bovine serum albumin (MNXM741632; sabiorkM:20748)
- Glutathionylated bovine serum albumin (MNXM167836; sabiorkM:28527)
- glutathione (MNXM490899; chebi:57925), C10H16N3O6S, charge -1, SMILES [NH3+][C@@H](CCC(=O)N[C@@H](CS)C(=O)NCC(=O)[O-])C(=O)[O-]

The same reaction in each source database:
- SABIO-RK: Reduced glutathione + Glutathionylated bovine serum albumin = Oxidized glutathione + Bovine serum albumin

Names: protein-disulfide reductase (glutathione)
EC numbers: 1.8.4.2 (protein-disulfide reductase (glutathione))
Source identifiers: SABIO-RK 13198
MetaNetX MNXR131836
